Summary of Tim-3 expression on different innate immune cell populations and its functions
Tim-3: An Activation Marker and Activation Limiter of Innate Immune Cells. Gencheng Han, et al. Front Immunol. 2013;4:449. PMC3857553, Figure 2

Summary of Tim-3 expression on different innate immune cell populations and its functions. (A) Tim-3 acts as an activation marker of macrophages and a suppressor of macrophage activity. Tim-3 expression on macrophages is upregulated following activation (e.g., by LPS). High Tim-3 expression contributes to the homeostasis of macrophages, as blockade of the Tim-3 pathway leads to excessive macrophage activation. (B) Tim-3 acts as both an activation marker of monocytes and a suppressor of monocyte activity. Tim-3 is constitutively expressed on monocytes at high levels. Tim-3 expression decreases rapidly following stimulation of TLRs and this decrease correlates with increased monocyte activation. However, during chronic viral infection, Tim-3 is overexpressed on monocytes or cannot be downregulated, leading to the dysfunction or exhaustion of monocytes. (C) The roles of Tim-3 in dendritic cells are context-dependent. In in vitro cultured DCs, Tim-3 signaling promotes DC responses by increasing TNF-α production (C1), while, in tumor-infiltrating DCs, it inhibits the TLR3-, TLR7-, and TLR9-mediated anti-tumor effects of DCs (C2). (D) Tim-3 signaling in mast cells promotes Th2 responses by increasing IL-4, IL-5, and IL-13 production. (E) Expression of Tim-3 on NK cells is increased following activation and these increased Tim-3 levels act as a marker of fully mature and functional NK cells, but also potentially restrain NK cell function. During chronic viral infection, Tim-3 is overexpressed on NK cells or cannot be downregulated, both of which compromise NK cell function. (F) Tim-3 expression on the vascular endothelium is increased in the tumor microenvironment of lymphoma and melanoma, resulting in inhibition of Th1 cell function and increased tumor metastasis.

Candidate Homo sapiens genes, from OCR of the figure and alias matching: C2, TLR3, TLR7, TLR9
